Transport systems of one family in the Transporter Classification Database (α-Type Channels).

The coronaviral double membrane-spanning pore complex in the replication organelle (RO) of the viral double membrane vesicle (DMV). The pore consists of a hexameric complex. The primary constituent of each of the six subunits of the pore is the non-structural protein-3, nsp3, of 2309 aas, which may have 5 TMSs, based on a hydrophathy plot of the protein. These are clustered together about two-thrids of the way towards the C-terminus. It is the core constituent of the pore and has both its N-terminal domain of 160 kDa and a smaller C-terminal domain, which contains a ubiquitin domain (Ubi1) of 12.6 kDa, that together form the prongs of the cytoplasmic crown. nsp3 interacts with nsp4, and this complex is believed to drive membrane pairing and participate in DMV biogenesis (Wolff et al. 2020). It may associate with other viral and host proteins.
Example: nsp3-nsp4 of murine hepatitis virus
Substrates: (ribonucleotide)n+m
Proteins: YP_009915690.1 - nsp3 - Murine hepatitis virus - 5 TMS; YP_009924345 - YP_009924345.1 nsp4 - Murine hepatitis virus - 3 TMS

Polyprotein 1a of 4018 aas and ~ 10 TMSs.
Example: PP 1a of Canine coronavirus
Substrates: (ribonucleotide)n+m
Protein: AFG19737.1 - 1a - Canine coronavirus - 12 TMS

ORF1a polyprotein, partial of 4345 aas and ~ 7 TMSs. A cell-based system combined with flow cytometry has been used to evaluate antibody responses against SARS-CoV-2 transmembrane proteins in patients with COVID-19 (Martin et al. 2022).
Example: ORF1a polyprotein of Severe acute respiratory syndrome coronavirus 2, SARS-CoV-2
Substrates: (ribonucleotide)n+m
Protein: QMU93623 - QMU93623.1 ORF1a polyprotein, partial - Severe acute respiratory syndrome coronavirus 2 - 8 TMS

Non structural protein 6 (Nsp6) of 290 aas and 7 - 9 TMSs. If 7 TMSs, they occur in a 3 + 1 + 3 TMS arrangement. If 8 TMSs, they occur in a 3 + 5 TMS arrangement. If 9 TMSs, they are all closely adjacent to each other. Nsp6 is part of the large polyprotein 1a of this virus.
Example: Nsp6 of severe acute respiratory syndrome coronavirus 2
Protein: YP_009725302.1 - nsp6 - Severe acute respiratory syndrome coronavirus 2 - 7 TMS

Polyprotein 1a, partial, of 220 aas and 6 or 7 TMSs
Example: PP1a of Porcine deltacoronavirus
Protein: QBJ01544.1 - polyprotein 1a, partial - Porcine deltacoronavirus - 6 TMS

Coronavirus Nsp3 (HD2) of 293 aas and 7 TMSs
Example: Nsp3 of Infectious bronchitis virus
Protein: NP_740624 - NP_740624.1 coronavirus nsp3 (HD2) - Infectious bronchitis virus - 7 TMS

Substrates: ion
Protein: rep (P0DTD1) - Replicase polyprotein 1ab - Severe acute respiratory syndrome coronavirus 2 (2019-nCoV) (SARS-CoV-2)

This is The Coronaviral Double Membrane Pore Complex (CoV-DMPC) Family (TC 1.A.120).